# KSHV vCCL1/2/3 to CCR signaling pathway
KEGG network element N00462, Homo sapiens
Type: Pathogen

[Definition]
(vCCL1,vCCL2,vCCL3) -> (CCR3,CCR4,CCR8)

[Steps]
1. (vCCL1,vCCL2,vCCL3) (K6, K4, K4.1) activates (CCR3,CCR4,CCR8).

[Perturbants]
K21659 (vCCL1)  K6; KSHV protein K6
K21657 (vCCL2)  K4; KSHV macrophage inflammatory protein 2
K21658 (vCCL3)  K4.1; KSHV protein vCCL3

[Genes]
CCR3; C-C motif chemokine receptor 3 (GeneID 1232)
CCR4; C-C motif chemokine receptor 4 (GeneID 1233)
CCR8; C-C motif chemokine receptor 8 (GeneID 1237)

[Network maps]
Chemokine signaling (nt06533)
Kaposi sarcoma-associated herpesvirus (KSHV) (nt06164)

[Pathways]
Kaposi sarcoma-associated herpesvirus infection (hsa05167)

[Diseases]
Kaposi sarcoma (H00041)

[References]
Liang C et al. Immune evasion in Kaposi's sarcoma-associated herpes virus associated oncogenesis. Semin Cancer Biol 18:423-36 (2008) doi:10.1016/j.semcancer.2008.09.003
Cai Q et al. Molecular biology of Kaposi's sarcoma-associated herpesvirus and related oncogenesis. Adv Virus Res 78:87-142 (2010) doi:10.1016/B978-0-12-385032-4.00003-3
Schulz TF and Cesarman E. Kaposi Sarcoma-associated Herpesvirus: mechanisms of oncogenesis. Curr Opin Virol 14:116-28 (2015) doi:10.1016/j.coviro.2015.08.016
